# AGL12 regulon

Organism: Arabidopsis thaliana
Source: ATRM (Arabidopsis Transcriptional Regulatory Map)

Activated targets (3):
- FT (AT1G65480), PEBP (phosphatidylethanolamine-binding protein) family protein: PMID 18203871
- AGL20 (AT2G45660), AGAMOUS-like 20: PMID 18203871
- LFY (AT5G61850), floral meristem identity control protein LEAFY (LFY): PMID 18203871

Regulator gene: AT1G71692, AGAMOUS-like 12
